Phosphoglycerate kinase (gene PGK, UniProt Q8DXT0, HMDBP13053)

Organism: Streptococcus agalactiae 2603V/R
EC: 2.7.2.3
Domains: PGK (PF00162)

Pathways:
Biosynthesis of amino acids (map01230); Biosynthesis of secondary metabolites (map01110); Carbon metabolism (map01200); glycolysis; Glycolysis / Gluconeogenesis (map00010); Microbial metabolism in diverse environments (map01120)

Gene Ontology:
Biological process: glycolysis
Cellular component: cytoplasm
Molecular function: ATP binding; phosphoglycerate kinase activity

References:
PMID 12200547